MNXR178952: TRANS-RXNAVI-26584.ce

Reaction: heme [side 1] = heme [side 2]
Mass and charge balanced. Transport between compartments.
Compounds:
- heme (MNXM526203; chebi:30413)

The same reaction in each source database:
- ModelSEED rxn29726 (TRANS-RXNAVI-26584.ce): Hemes [outside] = Hemes [inside]
